(R)-3-hydroxydecanoyl-CoA (cpd23572) in ModelSEED biochemistry

formula C31H50N7O18P3S, charge -4, mass 937.0; SMILES CCCCCCC[C@@H](O)CC(=O)SCCNC(=O)CCNC(=O)[C@H](O)C(C)(C)COP(=O)([O-])OP(=O)([O-])OC[C@H]1O[C@@H](n2cnc3c(N)ncnc32)[C@H](O)[C@@H]1OP(=O)([O-])[O-]; InChIKey HIVSMYZAMUNFKZ-PDQACDDGSA-J

Synonyms: (3R)-hydroxydecanoyl-CoA; (3R)-3-hydroxydecanoyl-CoA; (R)-3-hydroxydecanoyl-coenzyme A(4-); 3'-phosphonatoadenosine 5'-{3-[(3R)-3-hydroxy-4-({3-[(2-{[(3R)-3-hydroxydecanoyl]sulfanyl}ethyl)amino]-3-oxopropyl}amino)-2,2-dimethyl-4-oxobutyl] diphosphate}

MetaCyc CPD-12777; ChEBI 74272

Formed in:
- CoA + (R)-3-Hydroxydecanoyl-[acyl-carrier protein] <=> ACP + (R)-3-hydroxydecanoyl-CoA (rxn22146, EC 2.4.1.-)
Consumed in:
- (R)-3-hydroxydecanoyl-CoA => CoA (rxn22145)
- (R)-3-hydroxydecanoyl-CoA <=> H2O + (2E)-Decenoyl-CoA (rxn37285, EC 4.2.1.119)
- NAD + (R)-3-hydroxydecanoyl-CoA <=> NADH + H+ + 3-Oxodecanoyl-CoA (rxn52161)
- NADP + (R)-3-hydroxydecanoyl-CoA <=> NADPH + H+ + 3-Oxodecanoyl-CoA (rxn52163)